Caption: Model of the Ang-1 pathway in early lung development. Proposed model of the Ang-1 pathway in early lung development (E12.5 to E15.5) hypothesizes that Ang-1 (red) secreted by the distal lung bud acts in a trophic fashion on progenitor vascular endothelial cells expressing receptor Tie-2 (green) in the mesenchyme to induce downstream signaling and stabilization of the nascent vasculature. In later development (E18.5 to postnatal), the relationship between Ang-1 and Tie-2 contributes to the stabilization of the primary blood vessels associated with the central airways in the maturing lungs. PN, post-natal.
Paper: Timing and expression of the angiopoietin-1–Tie-2 pathway in murine lung development and congenital diaphragmatic hernia. Adrienne Grzenda, et al. Dis Model Mech. 2013 Jan;6(1):106-114. PMC3529343, F8
Pathway figure: Model of the Ang-1 pathway in early lung development
